nitenpyram
Rattus norvegicus, Comparative Toxicogenomics Database, MeSH C464843

Interactions in context:
- nitenpyram results in increased activity of [NACHRALPHA1 protein co-treated with CHRNB2 protein] (PMID 16981889)
